Type: protein
Organism: Homo sapiens

Curated causal relations that act on it:
TFEB (Transcription factor EB) increases the expression of [this protein] by transcriptional regulation (indirect).
  Evidence (PMID 33176151): Among the differentially expressed genes, we detected upregulation of known targets in TFEB-WT and TFEB-nuc cells (Figure 2B; Tables S1 and S2), including genes functioning in lysosomal and autophagy pathways Using quantitative PCR (qPCR), we validated expression patterns observed by RNA sequencing for selected genes (CTSD, SQSTM1, MCOLN1, IL33, FAP, GPNMB, IFI30, FOLR1, and G0S2)

Regulated entity: ANKFY1
Identifier: Q9P2R3
Protein name: Ankyrin repeat and FYVE domain-containing protein 1